One subsystem of iCHOv1_DG44, a genome-scale metabolic model of Cricetulus griseus: 4 reactions.
The model file names no subsystems; reactions are grouped by the subsystem or pathway that their identifiers have in BiGG, VMH, KEGG or MetaCyc, so a group may be only a fragment of its pathway.

reaction | equation | compartment | EC | gene rule | PMID
Igg formation | 2 Igg hc [endoplasmic reticulum] + 2 Igg lc [endoplasmic reticulum] + 2 {[galactosyl-(1,4)-N-Acetyl-glucosaminyl-(1,2)-mannosyl-(1,3)-],[N-acetyl-glucosaminyl-(1,2)-mannosyl-(1,6)-]mannosyl-(1,4)-N-acetyl-glucosaminyl-(1,4)-[fucosyl-(1,6)]-N-acetyl-glucosaminyl}asparagine [golgi apparatus] → Igg [golgi apparatus] | several | - | - | -
Epo translation | 20 L-Alanine [cytosol] + 13 L-Arginine [cytosol] + 6 L-Asparagine [cytosol] + 6 L-Aspartate [cytosol] + 194 ATP [cytosol] + 5 L-Cysteine [cytosol] + 7 L-Glutamine [cytosol] + 13 L-Glutamate [cytosol] + 12 Glycine [cytosol] + 385 GTP [cytosol] + 194 H2O [cytosol] + 3 L-Histidine [cytosol] + 5 L-Isoleucine [cytosol] + 33 L-Leucine [cytosol] + 8 L-Lysine [cytosol] + 2 L-Methionine [cytosol] + 4 L-Phenylalanine [cytosol] + 11 L-Proline [cytosol] + 12 L-Serine [cytosol] + 11 L-Threonine [cytosol] + 5 L-Tryptophan [cytosol] + 4 L-Tyrosine [cytosol] + 13 L-Valine [cytosol] → ADP [cytosol] + 193 AMP [cytosol] + EpoIm [endoplasmic reticulum] + 385 GDP [cytosol] + 386 H+ [cytosol] + 386 Phosphate [cytosol] + 193 Diphosphate [cytosol] | several | - | - | -
Epo processing | DsT antigen g [golgi apparatus] + EpoIm [endoplasmic reticulum] + H2O [golgi apparatus] + 0.0357 PA6 [golgi apparatus] + 0.0063 De-Fuc form of PA6 [golgi apparatus] + 0.08925 S3l3fn3m2masn [golgi apparatus] + 0.16575 S3l3fn3rm2masn [golgi apparatus] + 0.01575 S3l3n3m2masn [golgi apparatus] + 0.02925 S3l3n3rm2masn [golgi apparatus] + 0.08925 S3lnl3fn3m2masn [golgi apparatus] + 0.01575 S3lnl3n3m2masn [golgi apparatus] + 0.08415 S4l2n2bdl4fn4m2masn [golgi apparatus] + 0.01485 S4l2n2bdl4n4m2masn [golgi apparatus] + 0.3366 S4l2n2cdl4fn4m2masn [golgi apparatus] + 0.0594 S4l2n2cdl4n4m2masn [golgi apparatus] + 0.11985 S4l3n3l4fn4m2masn [golgi apparatus] + 0.02115 S4l3n3l4n4m2masn [golgi apparatus] + 0.8109 S4l4fn4m2masn [golgi apparatus] + 0.1431 S4l4n4m2masn [golgi apparatus] + 0.0816 S4lnbl4fn4m2masn [golgi apparatus] + 0.0144 S4lnbl4n4m2masn [golgi apparatus] + 0.0816 S4lncl4fn4m2masn [golgi apparatus] + 0.0144 S4lncl4n4m2masn [golgi apparatus] + 0.65535 S4lndl4fn4m2masn [golgi apparatus] + 0.11565 S4lndl4n4m2masn [golgi apparatus] → Epo [golgi apparatus] + TRNA charged with amino acids for peptide synthesis [cytosol] | several | - | - | -
Epo degradation | 26 H2O + TRNA charged with amino acids for peptide synthesis → L-Alanine + L-Cysteine + L-Glutamate + 3 Glycine + L-Histidine + 10 L-Leucine + L-Methionine + 3 L-Proline + 2 L-Serine + 2 L-Tryptophan + 2 L-Valine | cytosol | - | - | -

Subsystem: PROTEIN PRODUCTION